AT5G13520, peptidase M1 family protein (Arabidopsis thaliana)

Lipid-related gene in the LIPID MAPS Proteome Database (LMP010530). Gene ID 831196. UniProt Q9FY49.

Synonyms: T6I14.50; T6I14_50
Alternate names: peptidase M1 family protein
EC Number: 3.3.2.6
Catalytic Activity: (7E,9E,11Z,14Z)-(5S,6S)-5,6-epoxyicosa- 7,9,11,14-tetraenoate + H(2)O = (6Z,8E,10E,14Z)-(5S,12R)-5,12- dihydroxyicosa-6,8,10,14-tetraenoate.
Cofactor: Name=Zn(2+); Xref=ChEBI:CHEBI:29105; Evidence={ECO:0000250}; Note=Binds 1 zinc ion per subunit. {ECO:0000250};
Function: Aminopeptidase that preferentially cleaves tripeptides. Also has low epoxide hydrolase activity (in vitro). Can hydrolyze an epoxide moiety of LTA(4) to form LTB(4) (in vitro) (By similarity). {ECO:0000250}.
Pathway: Lipid metabolism; leukotriene B4 biosynthesis.
Similarity: Belongs to the peptidase M1 family. {ECO:0000305}.
Subcellular Location: Cytoplasm {ECO:0000250}.
KEGG pathways: Arachidonic acid metabolism; Metabolic pathways
Reactome pathways: Arachidonic acid metabolism; Synthesis of Leukotrienes (LT) and Eoxins (EX)
GO function: leukotriene-A4 hydrolase activity (IEA); metallopeptidase activity (IEA); zinc ion binding (IEA)
GO process: leukotriene biosynthetic process (IEA)
GO component: cytosol (IDA)
Domains: Armadillo-type fold; Peptidase M1, alanine aminopeptidase/leukotriene A4 hydrolase; Peptidase M1, leukotriene A4 hydrolase, aminopeptidase C-terminal; Peptidase M1, membrane alanine aminopeptidase, N-terminal